laminaribiose degradation (MetaCyc pathway; reactions matched in BKMS-react)

- 1,3-beta-oligoglucan phosphorylase (EC 2.4.1.30); laminaribiose phosphorylase (EC 2.4.1.31); 1,3-beta-D-glucan phosphorylase (EC 2.4.1.97): 3-beta-D-glucosyl-D-glucose + phosphate = D-glucose + alpha-D-glucose 1-phosphate
   note: natural substrates
   ids: KEGG R00953,R06058; MetaCyc LAMINARIBIOSE-PHOSPHORYLASE-RXN; BRENDA BR44212,BS455288
Gene names in square brackets are Swiss-Prot proteins with that EC number.